MNXR175154: xenobiotic-transporting ATPase

Reaction: H(+) [side 1] + ADP [side 1] + kanamycin C [side 2] + phosphate [side 1] = ATP [side 1] + kanamycin C [side 1] + H2O [side 1]
Mass and charge balanced. Transport between compartments.
EC numbers: 3.6.3.44 (Transferred entry: 7.6.2.2)

The same reaction in each source database:
- ModelSEED rxn18852 (xenobiotic-transporting ATPase; 3.6.3.44-RXN.ce.metaexp.CPD-4823_CPD-4823; ATP phosphohydrolase (steroid-exporting); ATP phosphohydrolase (xenobiotic-exporting); MDR protein; P-glycoprotein; PDR protein; multidrug-resistance protein; pleiotropic-drug-resistance protein; steroid-transporting ATPase): H2O [inside] + ATP [inside] + Kanamycin C [inside] = ADP [inside] + Phosphate [inside] + H+ [inside] + Kanamycin C [outside]
